One subsystem of iWFL_1372, a genome-scale metabolic model of Escherichia coli W: 117 reactions and 79 genes.

- Silver [cytosol] + H+ [extracellular space] => Silver [extracellular space] + H+ [cytosol]. Silver transport out via proton antiport, encoded by cusC [ECW_m0624] and cusF [ECW_m0625] and cusB [ECW_m0626] and cusA [ECW_m0627]. MetaNetX MNXR95620.
- Aerobactin minus Fe3 + Iron (Fe3+) => Aerobactin in the extracellular space. Aerobactin Fe-loading reaction (spontaneous), spontaneous (no gene). MetaNetX MNXR95928.
- 2 Aerobactin + FADH2 => 2 Aerobactin minus Fe3 + FAD + 2 Fe2+ + 2 H+ in the cytosol. Aerobactin reductase, no gene assigned. MetaNetX MNXR95924.
- Aerobactin minus Fe3 [cytosol] + H+ [periplasm] => Aerobactin minus Fe3 [periplasm] + H+ [cytosol]. Aerobactin secretion (to periplasm), no gene assigned. MetaNetX MNXR95931.
- Fe2+ [cytosol] + H+ [periplasm] => Fe2+ [periplasm] + H+ [cytosol]. Iron (Fe+2) transport out via proton antiport (periplasm), encoded by fieF [ECW_m4266]. Rhea 29441, 29439; MetaNetX MNXR99506.
- ATP [cytosol] + Fe2+ [periplasm] + H2O [cytosol] => ADP [cytosol] + Fe2+ [cytosol] + H+ [cytosol] + Phosphate [cytosol]. Iron (II) transport via ABC system (periplasm), encoded by feoB [ECW_m3666]. MetaNetX MNXR99504.
- Fe2+ [periplasm] + H+ [periplasm] => Fe2+ [cytosol] + H+ [cytosol]. Iron (II) transport in via proton symport (periplasm), encoded by mntH [ECW_m2624]. Rhea 29579, 29582; MetaNetX MNXR99501.
- Fe2+ [periplasm] => Fe2+ [cytosol]. Iron (+2) transport in via permease (no H+), encoded by zupT [ECW_m3305]. Rhea 28488, 28487; MetaNetX MNXR99505.
- 4 Fe2+ + 4 H+ + O2 => 4 Iron (Fe3+) + 2 H2O in the periplasm. Ferroxidase (EC 1.16.3.1), encoded by cueO [ECW_m0120]. Rhea 11437, 11149; KEGG R00078; MetaNetX MNXR99561.
- ATP [cytosol] + Iron (Fe3+) [periplasm] + H2O [cytosol] => ADP [cytosol] + Iron (Fe3+) [cytosol] + H+ [cytosol] + Phosphate [cytosol]. Iron (III) transport via ABC system (periplasm to cytoplasm) (EC 3.6.3.30), no gene assigned. Rhea 12335, 12332; MetaNetX MNXR99525.
- 2 Aerobactin + Reduced FMN => 2 Aerobactin minus Fe3 + 2 Fe2+ + FMN + 2 H+ in the cytosol. Aerobactin reductase, no gene assigned. MetaNetX MNXR95925.
- 2 Aerobactin + Reduced riboflavin => 2 Aerobactin minus Fe3 + 2 Fe2+ + 2 H+ + Riboflavin in the cytosol. Aerobactin reductase, no gene assigned. MetaNetX MNXR95926.
- Calcium [cytosol] + H+ [periplasm] => Calcium [periplasm] + H+ [cytosol]. Calcium (Ca+2) transport out via proton antiport (periplasm), encoded by chaA [ECW_m1308]. MetaNetX MNXR96437.
- Calcium [cytosol] + Sodium [periplasm] <=> Calcium [periplasm] + Sodium [cytosol]. Calcium / sodium antiporter (1:1), encoded by yrbG [ECW_m3468]. Rhea 29258, 29256; MetaNetX MNXR96460.
- 2 Chloride [periplasm] + H+ [cytosol] => 2 Chloride [cytosol] + H+ [periplasm]. Chloride transport out via proton antiport (2:1) (periplasm), encoded by clcA [ECW_m0152] or clcB [ECW_m1757]. Rhea 29569, 29567; MetaNetX MNXR96796.
- 2 Coprogen + FADH2 => 2 Coprogen unloaded (no Fe(III)) + FAD + 2 Fe2+ + 2 H+ in the cytosol. Coprogen(Fe(III)) reductase, no gene assigned. MetaNetX MNXR96868.
- Coprogen unloaded (no Fe(III)) [cytosol] + H+ [periplasm] => Coprogen unloaded (no Fe(III)) [periplasm] + H+ [cytosol]. Coprogen unloaded secretion, no gene assigned. MetaNetX MNXR96872.
- Coprogen unloaded (no Fe(III)) [periplasm] + H+ [periplasm] => Coprogen unloaded (no Fe(III)) [extracellular space] + H+ [cytosol]. Coprogen unloaded secretion (extracellular), no gene assigned. MetaNetX MNXR96871.
- Coprogen unloaded (no Fe(III)) + Iron (Fe3+) => Coprogen in the extracellular space. Coprogen Fe-loading reaction (spontaneaous), spontaneous (no gene). MetaNetX MNXR96874.
- 2 Coprogen + Reduced FMN => 2 Coprogen unloaded (no Fe(III)) + 2 Fe2+ + FMN + 2 H+ in the cytosol. Coprogen(Fe(III)) reductase, no gene assigned. MetaNetX MNXR96869.
- 2 Coprogen + Reduced riboflavin => 2 Coprogen unloaded (no Fe(III)) + 2 Fe2+ + 2 H+ + Riboflavin in the cytosol. Coprogen(Fe(III)) reductase, no gene assigned. MetaNetX MNXR96870.
- ATP [cytosol] + Cu+ [cytosol] + H2O [cytosol] => ADP [cytosol] + Cu+ [periplasm] + H+ [cytosol] + Phosphate [cytosol]. Copper (Cu +1) ABC transporter (periplasm) (EC 3.6.3.54), encoded by copA [ECW_m0557]. Rhea 25795, 25794; MetaNetX MNXR96949.
- 4 Cu+ + 4 H+ + O2 => 4 Copper + 2 H2O in the periplasm. Cuprous Oxidase (Cu+1) (EC 1.16.3), encoded by cueO [ECW_m0120]. Rhea 30086, 30085; MetaNetX MNXR96948.
- Copper [periplasm] => Copper [cytosol]. Copper transport in via permease (no H+), encoded by zupT [ECW_m3305]. Rhea 28705, 28706; MetaNetX MNXR96951.
- ATP [cytosol] + Copper [cytosol] + H2O [cytosol] => ADP [cytosol] + Copper [periplasm] + H+ [cytosol] + Phosphate [cytosol]. Copper (Cu+2) ABC transporter (periplasm) (EC 3.6.3.4), encoded by zntA [ECW_m3730]. Rhea 10376, 10377; MetaNetX MNXR96950.
- Hydrogen cyanide + Thiosulfate => H+ + Sulfite + Thiocyanate in the periplasm. Cyanide sulfurtransferase (periplasmic) (EC 2.8.1.1), encoded by pspE [ECW_m1404]. Rhea 16883, 16884; KEGG R01931; MetaNetX MNXR138187.
- Reduced FMN + Isethionic acid + O2 => FMN + Glycolaldehyde + H2O + H+ + Sulfite in the cytosol. FMNH2-dependent monooxygenase (EC 1.14.14.5), encoded by ssuD [ECW_m1045]. Rhea 29718, 29715; MetaNetX MNXR99485.
- Reduced FMN + Methanesulfonate + O2 => Formaldehyde + FMN + H2O + H+ + Sulfite in the cytosol. FMNH2-dependent monooxygenase (methanesulfonate) (EC 1.14.14.34, 1.14.14.5), encoded by ssuD [ECW_m1045]. Rhea 29307, 29309; KEGG R10206; MetaNetX MNXR99487.
- Ethanesulfonate + Reduced FMN + O2 => Acetaldehyde + FMN + H2O + H+ + Sulfite in the cytosol. FMNH2-dependent monooxygenase (ethanesulfonate), encoded by ssuD [ECW_m1045]. Rhea 29730, 29727; MetaNetX MNXR99489.
- Butanesulfonate + Reduced FMN + O2 => Butanal + FMN + H2O + H+ + Sulfite in the cytosol. FMNH2-dependent monooxygenase (butanesulfonate) (EC 1.14.14.5), encoded by ssuD [ECW_m1045]. MetaNetX MNXR99491.
- Reduced FMN + O2 + Sulfoacetate => FMN + Glyoxylate + H2O + H+ + Sulfite in the cytosol. FMNH2-dependent monooxygenase (sulfoacetate), encoded by ssuD [ECW_m1045]. Rhea 29312, 29311; MetaNetX MNXR99495.
- ATP [cytosol] + Ferric 2,3-dihydroxybenzoylserine [periplasm] + H2O [cytosol] => ADP [cytosol] + Ferric 2,3-dihydroxybenzoylserine [cytosol] + H+ [cytosol] + Phosphate [cytosol]. Ferric 2,3-dihydroxybenzoylserine transport via ABC system (periplasm), encoded by fepB [ECW_m0647] and fepC [ECW_m0643] and fepD [ECW_m0645] and fepG [ECW_m0644]. MetaNetX MNXR99511.
- Ferric 2,3-dihydroxybenzoylserine => 2,3-dihydroxybenzoylserine + Iron (Fe3+) in the cytosol. Release of Fe(III) from ferric 2,3-dihydroxybenzoylserine, no gene assigned. MetaNetX MNXR99510.
- ATP [cytosol] + Fe(III)hydroxamate [periplasm] + H2O [cytosol] => ADP [cytosol] + Fe(III)hydroxamate [cytosol] + H+ [cytosol] + Phosphate [cytosol]. Ferric-dicitrate transport via ABC system (periplasm), encoded by fhuB [ECW_m0150] and fhuC [ECW_m0148] and fhuD [ECW_m0149]. MetaNetX MNXR99519.
- FADH2 + 2 Fe(III)hydroxamate => FAD + 2 Fe2+ + 2 Fe(III)hydoxamate, unloaded + 2 H+ in the cytosol. Fe(III)hydroxamate reductase, no gene assigned. MetaNetX MNXR99514.
- Fe(III)hydoxamate, unloaded [cytosol] + H+ [periplasm] => Fe(III)hydoxamate, unloaded [periplasm] + H+ [cytosol]. Fe(III)hydroxamate unloaded secretion, no gene assigned. MetaNetX MNXR99517.
- Fe(III)hydoxamate, unloaded [periplasm] + H+ [periplasm] => Fe(III)hydoxamate, unloaded [extracellular space] + H+ [cytosol]. Fe(III)hydroxamate unloaded secretion (extracellular), no gene assigned. MetaNetX MNXR99518.
- Iron (Fe3+) + Fe(III)hydoxamate, unloaded => Fe(III)hydroxamate in the extracellular space. Fe(III) hydroxamate Fe-loading reaction (spontaneaous), spontaneous (no gene). MetaNetX MNXR99520.
- 2 Fe(III)hydroxamate + Reduced FMN => 2 Fe2+ + 2 Fe(III)hydoxamate, unloaded + FMN + 2 H+ in the cytosol. Fe(III)hydroxamate reductase, no gene assigned. MetaNetX MNXR99515.
- 2 Fe(III)hydroxamate + Reduced riboflavin => 2 Fe2+ + 2 Fe(III)hydoxamate, unloaded + 2 H+ + Riboflavin in the cytosol. Fe(III)hydroxamate reductase, no gene assigned. MetaNetX MNXR99516.
- ATP [cytosol] + Ferrichrome [periplasm] + H2O [cytosol] => ADP [cytosol] + Ferrichrome [cytosol] + H+ [cytosol] + Phosphate [cytosol]. Ferrichrome transport via ABC system (periplasm) (EC 3.6.3.34), encoded by fhuB [ECW_m0150] and fhuC [ECW_m0148] and fhuD [ECW_m0149]. MetaNetX MNXR99535.
- FADH2 + 2 Ferrichrome => FAD + 2 Fe2+ + 2 Ferrichrome minus Fe(III) + 2 H+ in the cytosol. Ferrichrome reductase, no gene assigned. MetaNetX MNXR99530.
- Ferrichrome minus Fe(III) [cytosol] + H+ [periplasm] => Ferrichrome minus Fe(III) [periplasm] + H+ [cytosol]. Ferrichrome (minus Fe) secretion (to periplasm), no gene assigned. MetaNetX MNXR99534.
- Ferrichrome minus Fe(III) [periplasm] + H+ [periplasm] => Ferrichrome minus Fe(III) [extracellular space] + H+ [cytosol]. Ferrichrome (minus Fe) secretion (to extracellular), no gene assigned. MetaNetX MNXR99533.
- Iron (Fe3+) + Ferrichrome minus Fe(III) => Ferrichrome in the extracellular space. Ferrichrome Fe(III)-loading reaction (spontaneous), spontaneous (no gene). MetaNetX MNXR99536.
- 2 Ferrichrome + Reduced FMN => 2 Fe2+ + 2 Ferrichrome minus Fe(III) + FMN + 2 H+ in the cytosol. Ferrichrome reductase, no gene assigned. MetaNetX MNXR99531.
- 2 Ferrichrome + Reduced riboflavin => 2 Fe2+ + 2 Ferrichrome minus Fe(III) + 2 H+ + Riboflavin in the cytosol. Ferrichrome reductase, no gene assigned. MetaNetX MNXR99532.
- ATP [cytosol] + Fe-enterobactin [periplasm] + H2O [cytosol] => ADP [cytosol] + Fe-enterobactin [cytosol] + H+ [cytosol] + Phosphate [cytosol]. Fe-enterobactin transport via ABC system (periplasm) (EC 3.6.3.34), encoded by fepB [ECW_m0647] and fepC [ECW_m0643] and fepD [ECW_m0645] and fepG [ECW_m0644]. MetaNetX MNXR99546.
- Fe-enterobactin + 3 H2O => 3 2,3-dihydroxybenzoylserine + Iron (Fe3+) + 3 H+ in the cytosol. Enterochelin Esterase (Fe containing), encoded by fes [ECW_m0639]. Rhea 30114, 30111; MetaNetX MNXR97935.
- FADH2 + 2 Fe-enterobactin => 2 Enterochelin + FAD + 2 Fe2+ + 2 H+ in the cytosol. Fe-enterobactin reduction (Fe(III)-unloading), no gene assigned. MetaNetX MNXR99543.
- Enterochelin + 3 H2O => 3 2,3-dihydroxybenzoylserine + 3 H+ in the cytosol. Enterochelin Esterase (EC 3.1.1), encoded by fes [ECW_m0639]. Rhea 28021, 28019; MetaNetX MNXR97934.
- Enterochelin + H2O => 2-3-dihydroxybenzoylserine trimer in the cytosol. Enterobactin hydrolase, encoded by yghJ [ECW_m3239]. MetaNetX MNXR97938.
- 2 Fe-enterobactin + Reduced FMN => 2 Enterochelin + 2 Fe2+ + FMN + 2 H+ in the cytosol. Fe-enterobactin reduction (Fe(III)-unloading), no gene assigned. MetaNetX MNXR99544.
- 2 Fe-enterobactin + Reduced riboflavin => 2 Enterochelin + 2 Fe2+ + 2 H+ + Riboflavin in the cytosol. Fe-enterobactin reduction (Fe(III)-unloading), no gene assigned. MetaNetX MNXR99545.
- Enterochelin [periplasm] + H+ [periplasm] => Enterochelin [extracellular space] + H+ [cytosol]. Enterochelin transport (secretion periplasm), encoded by tolC [ECW_m3301]. MetaNetX MNXR99548.
- Enterochelin + Iron (Fe3+) => Fe-enterobactin in the extracellular space. Enterobactin Fe(III) binding (spontaneous), spontaneous (no gene). MetaNetX MNXR99547.
- ATP [cytosol] + Generic ferrioxamine-Fe-III [periplasm] + H2O [cytosol] => ADP [cytosol] + Generic ferrioxamine-Fe-III [cytosol] + H+ [cytosol] + Phosphate [cytosol]. Ferroxamine transport via ABC system (periplasm), encoded by fhuB [ECW_m0150] and fhuC [ECW_m0148] and fhuD [ECW_m0149]. MetaNetX MNXR143100.
- FADH2 + 2 Generic ferrioxamine-Fe-III => FAD + 2 Fe2+ + 2 Ferroxamine minus Fe(3) + 2 H+ in the cytosol. Ferroxamine reductase, encoded by fhuF [ECW_m4727]. MetaNetX MNXR143097.
- Ferroxamine minus Fe(3) [cytosol] + H+ [periplasm] => Ferroxamine minus Fe(3) [periplasm] + H+ [cytosol]. Ferroxamine (minus Fe3) secretion (to periplasm), no gene assigned. MetaNetX MNXR99555.
- Ferroxamine minus Fe(3) [periplasm] + H+ [periplasm] => Ferroxamine minus Fe(3) [extracellular space] + H+ [cytosol]. Ferroxamine (minus Fe3) secretion (to extracellular), no gene assigned. MetaNetX MNXR99554.
- Iron (Fe3+) + Ferroxamine minus Fe(3) => Generic ferrioxamine-Fe-III in the extracellular space. Ferroxamine Fe3-loading reaction (spontaneous), spontaneous (no gene). MetaNetX MNXR143101.
- 2 Generic ferrioxamine-Fe-III + Reduced FMN => 2 Fe2+ + 2 Ferroxamine minus Fe(3) + FMN + 2 H+ in the cytosol. Ferroxamine reductase, encoded by fhuF [ECW_m4727]. MetaNetX MNXR143098.
- 2 Generic ferrioxamine-Fe-III + Reduced riboflavin => 2 Fe2+ + 2 Ferroxamine minus Fe(3) + 2 H+ + Riboflavin in the cytosol. Ferroxamine reductase, encoded by fhuF [ECW_m4727]. MetaNetX MNXR143099.
- Hydrogen sulfide + 2 O2 => 2 H+ + Sulfate in the cytosol. Hydrogen sulfide oxidation, no gene assigned. MetaNetX MNXR100493.
- ATP [cytosol] + H2O [cytosol] + Mercury charged 2 [cytosol] => ADP [cytosol] + H+ [cytosol] + Mercury charged 2 [periplasm] + Phosphate [cytosol]. Mercury (Hg+2) ABC transporter (periplasm), encoded by zntA [ECW_m3730]. MetaNetX MNXR100623.
- H+ [periplasm] + Mercury charged 2 [cytosol] => H+ [cytosol] + Mercury charged 2 [periplasm]. Mercury (Hg+2) transport out via proton antiport (periplasm), encoded by fieF [ECW_m4266]. MetaNetX MNXR100624.
- ATP [cytosol] + H2O [cytosol] + Molybdate [periplasm] => ADP [cytosol] + H+ [cytosol] + Molybdate [cytosol] + Phosphate [cytosol]. Molybdate transport via ABC system (periplasm) (EC 3.6.3.29), encoded by (modA [ECW_m0818] and modB [ECW_m0819] and modC [ECW_m0820]) or (cysA [ECW_m2650] and cysU [ECW_m2652] and cysW [ECW_m2651] and sbp [ECW_m4269]) or (cysA [ECW_m2650] and cysP [ECW_m2653] and cysU [ECW_m2652] and cysW [ECW_m2651]). Rhea 22020, 22023; MetaNetX MNXR101689.
- 2 H+ [cytosol] + Magnesium [periplasm] <=> 2 H+ [periplasm] + Magnesium [cytosol]. Magnesium (Mg+2) transport in/out via proton antiport (periplasm), no gene assigned. MetaNetX MNXR101508.
- Magnesium [periplasm] => Magnesium [cytosol]. Magnesium (+2) transport in via diffusion, encoded by corA [ECW_m4117]. Rhea 29827, 29828; MetaNetX MNXR101507.
- ATP [cytosol] + H2O [cytosol] + Magnesium [periplasm] => ADP [cytosol] + H+ [cytosol] + Magnesium [cytosol] + Phosphate [cytosol]. Magnesium (Mg+2) ABC transporter (ubtake, periplasm) (EC 3.6.3.2), encoded by mgtA [ECW_m4604]. Rhea 10261, 10262; MetaNetX MNXR101505.
- Nitrous oxide [periplasm] <=> Nitrous oxide [cytosol]. Nitrious oxide transport (diffusion), spontaneous (no gene). MetaNetX MNXR101797.
- 3 H+ [periplasm] + 2 Sodium [cytosol] => 3 H+ [cytosol] + 2 Sodium [periplasm]. Sodium proton antiporter (H:NA is 1.5) (periplasm), encoded by nhaB [ECW_m1271]. Rhea 29249, 29250; MetaNetX MNXR101914.
- 2 H+ [periplasm] + Sodium [cytosol] => 2 H+ [cytosol] + Sodium [periplasm]. Sodium proton antiporter (H:NA is 2) (periplasm), encoded by nhaA [ECW_m0018]. Rhea 29252, 29251; MetaNetX MNXR101915.
- H+ [periplasm] + Sodium [cytosol] => H+ [cytosol] + Sodium [periplasm]. Sodium transport out via proton antiport (cytoplasm to periplasm), encoded by cmr [ECW_m0900] or chaA [ECW_m1308]. Rhea 29422, 29420; MetaNetX MNXR101803.
- Ammonium [periplasm] <=> Ammonium [cytosol]. Ammonia reversible transport (periplasm), encoded by amtB [ECW_m0523] (can also be spontaneous). Rhea 28749, 28748; MetaNetX MNXR101950.
- Nitric oxide [periplasm] <=> Nitric oxide [cytosol]. NO transport (diffusion), spontaneous (no gene). MetaNetX MNXR101998.
- O2 [periplasm] <=> O2 [cytosol]. O2 transport via diffusion (periplasm), spontaneous (no gene). MetaNetX MNXR102090.
- H+ [periplasm] + Phosphate [periplasm] <=> H+ [cytosol] + Phosphate [cytosol]. Phosphate reversible transport via symport (periplasm), encoded by pitB [ECW_m3261] or ptiA [ECW_m3752]. Rhea 29939, 29941; MetaNetX MNXR102872.
- ATP [cytosol] + H2O [cytosol] + Phosphate [periplasm] => ADP [cytosol] + H+ [cytosol] + 2 Phosphate [cytosol]. Phosphate transport via ABC system (uptake, periplasm) (EC 3.6.3.27), encoded by pstA [ECW_m4025] and pstB [ECW_m4024] and pstC [ECW_m4026] and pstS [ECW_m4027]. Rhea 24441, 24442; MetaNetX MNXR102870.
- 2 H+ [periplasm] + Selenate [periplasm] => 2 H+ [cytosol] + Selenate [cytosol]. Selenate transport via proton symport (periplasm), encoded by cysA [ECW_m2650] and cysP [ECW_m2653] and cysU [ECW_m2652] and cysW [ECW_m2651]. MetaNetX MNXR104328.
- Menaquinol 8 + Selenate => H2O + Menaquinone 8 + Selenite in the cytosol. Selenate reductase, encoded by ynfE [ECW_m1752] and ynfF [ECW_m1753] and ynfG [ECW_m1754] and ynfH [ECW_m1755]. Rhea 34939, 34940; MetaNetX MNXR104323.
- 4 Reduced glutathione + 2 H+ + Selenite => Selenodiglutathione + Oxidized glutathione + 3 H2O in the cytosol. Selenate glutathione reductase, no gene assigned. Rhea 34906, 34903; KEGG R09367; MetaNetX MNXR104318.
- Selenodiglutathione + H+ + NADPH => Glutathiolselenolate + Reduced glutathione + NADP+ in the cytosol. Selenate glutathione reductase II, no gene assigned. MetaNetX MNXR104319.
- Glutathiolselenolate + NADPH => Reduced glutathione + NADP+ + Selenide in the cytosol. Selenate glutathione reductase III, no gene assigned. MetaNetX MNXR104320.
- Arsenate + 2 Reduced glutathione => Arsenite + Oxidized glutathione + H2O in the cytosol. Arsenate reductase (EC 1.20.4.1), encoded by arsC [ECW_m3763] and grxB [ECW_m1171]. MetaNetX MNXR96113.
- H+ [periplasm] + Selenite [periplasm] => H+ [cytosol] + Selenite [cytosol]. Selenite transport via proton symport (periplasm), encoded by cysA [ECW_m2650] and cysP [ECW_m2653] and cysU [ECW_m2652] and cysW [ECW_m2651]. MetaNetX MNXR104445.
- Sulfur dioxide [periplasm] <=> Sulfur dioxide [cytosol]. SO2 transport via diffusion (periplasm), spontaneous (no gene). MetaNetX MNXR104456.
- H+ [periplasm] + Sulfate [periplasm] => H+ [cytosol] + Sulfate [cytosol]. Sulfate transport in via proton symport (periplasm to cytoplasm), encoded by ychM [ECW_m1292]. Rhea 28575, 28574; MetaNetX MNXR104466.
- ATP [cytosol] + H2O [cytosol] + Thiosulfate [periplasm] => ADP [cytosol] + H+ [cytosol] + Phosphate [cytosol] + Thiosulfate [cytosol]. Thiosulfate transport via ABC system (periplasm) (EC 3.6.3.25), encoded by (cysA [ECW_m2650] and cysP [ECW_m2653] and cysU [ECW_m2652] and cysW [ECW_m2651]) or (cysA [ECW_m2650] and cysU [ECW_m2652] and cysW [ECW_m2651] and sbp [ECW_m4269]). Rhea 29872, 29873; MetaNetX MNXR104964.
- ATP [cytosol] + H2O [cytosol] + Tungstate [periplasm] => ADP [cytosol] + H+ [cytosol] + Phosphate [cytosol] + Tungstate [cytosol]. Tungstate transport via ABC system (periplasm) (EC 3.6.3.55), encoded by modA [ECW_m0818] and modB [ECW_m0819] and modC [ECW_m0820]. Rhea 35030, 35028; MetaNetX MNXR104978.
- ATP [cytosol] + H2O [cytosol] + Sulfate [periplasm] => ADP [cytosol] + H+ [cytosol] + Phosphate [cytosol] + Sulfate [cytosol]. Sulfate transport via ABC system (periplasm) (EC 3.6.3.25), encoded by (cysA [ECW_m2650] and cysP [ECW_m2653] and cysU [ECW_m2652] and cysW [ECW_m2651]) or (modA [ECW_m0818] and modB [ECW_m0819] and modC [ECW_m0820]) or (cysA [ECW_m2650] and cysU [ECW_m2652] and cysW [ECW_m2651] and sbp [ECW_m4269]). Rhea 10192, 10193; MetaNetX MNXR104655.
- Enterochelin [periplasm] + H+ [periplasm] => Enterochelin [extracellular space] + H+ [cytosol]. Enterochelin transport (secretion periplasm), encoded by pstS [ECW_m4027]. MetaNetX MNXR99548.
- ATP [cytosol] + H2O [cytosol] + Salmochelin-S4-Fe-III [periplasm] => ADP [cytosol] + H+ [cytosol] + Phosphate [cytosol] + Salmochelin-S4-Fe-III [cytosol]. Salmochelin S4 Fe III transport via ABC system periplasm, encoded by gspG [ECW_m3232] and gspC [ECW_m3236] and gspE [ECW_m3234] and fepG [ECW_m0644]. MetaNetX MNXR104256.
- Iron (Fe3+) + Salmochelin-S4 => Salmochelin-S4-Fe-III in the extracellular space. Salmochelin S4 Fe III binding spontaneous, spontaneous (no gene). MetaNetX MNXR104257.
- Iron (Fe3+) + Salmochelin-S2 => Salmochelin-S2-Fe-III in the extracellular space. Salmochelin s2 Fe III sequestration, spontaneous (no gene). MetaNetX MNXR104248.
- ATP [cytosol] + H2O [cytosol] + Salmochelin-S2-Fe-III [periplasm] => ADP [cytosol] + H+ [cytosol] + Phosphate [cytosol] + Salmochelin-S2-Fe-III [cytosol]. Salmochelin s2 Fe III transport via ABC system periplasm, encoded by gspG [ECW_m3232] and gspC [ECW_m3236] and gspE [ECW_m3234] and fepG [ECW_m0644]. MetaNetX MNXR104247.
- ATP [cytosol] + Cadmium [cytosol] + H2O [cytosol] => ADP [cytosol] + Cadmium [periplasm] + H+ [cytosol] + Phosphate [cytosol]. Cadmium (Cd+2) ABC transporter (periplasm) (EC 3.6.3.46, 3.6.3.3), encoded by zntA [ECW_m3730]. Rhea 12134, 12135; MetaNetX MNXR96495.
- Cadmium [periplasm] => Cadmium [cytosol]. Cadmium (+2) transport in via permease (no H+), encoded by zupT [ECW_m3305]. Rhea 28709, 28708; MetaNetX MNXR96499.
- Cadmium [cytosol] + H+ [periplasm] => Cadmium [periplasm] + H+ [cytosol]. Cadmium (Cd+2) transport out via proton antiport (periplasm), encoded by fieF [ECW_m4266] or zitB [ECW_m0807]. Rhea 28740, 28741; MetaNetX MNXR96497.
- ATP [cytosol] + Co2+ [cytosol] + H2O [cytosol] => ADP [cytosol] + Co2+ [periplasm] + H+ [cytosol] + Phosphate [cytosol]. Cobalt (Co+2) ABC transporter (periplasm), encoded by zntA [ECW_m3730]. Rhea 32782, 32779; MetaNetX MNXR96819.
- Co2+ [periplasm] => Co2+ [cytosol]. Cobalt transport in via permease (no H+), encoded by zupT [ECW_m3305] or corA [ECW_m4117]. Rhea 28579, 28580; MetaNetX MNXR96821.
- Co2+ [cytosol] + H+ [periplasm] => Co2+ [periplasm] + H+ [cytosol]. Cobalt (Co+2) transport out via proton antiport (periplasm), encoded by zitB [ECW_m0807] or fieF [ECW_m4266]. MetaNetX MNXR96820.
- ATP [cytosol] + H2O [cytosol] + Potassium [periplasm] => ADP [cytosol] + H+ [cytosol] + Potassium [cytosol] + Phosphate [cytosol]. Potassium ABC transporter (periplasm) (EC 3.6.3.10, 3.6.3.12), encoded by kdpA [ECW_m0749] and kdpB [ECW_m0748] and kdpC [ECW_m0747]. Rhea 16777, 16778; MetaNetX MNXR100657.
- H+ [periplasm] + Potassium [cytosol] => H+ [cytosol] + Potassium [periplasm]. Potassium transport out via proton antiport (periplasm), encoded by chaA [ECW_m1308] or cmr [ECW_m0900] or kefB [ECW_m3606] or kefC [ECW_m0047]. Rhea 29470, 29467; MetaNetX MNXR100939.
- H+ [periplasm] + Potassium [periplasm] => H+ [cytosol] + Potassium [cytosol]. Potassium transport in via proton symport (periplasm), encoded by (sapD [ECW_m1387] and trkA [ECW_m3557] and trkH [ECW_m4149]) or kch [ECW_m1342] or kup [ECW_m4050]. Rhea 28490, 28493; MetaNetX MNXR100951.
- H+ [periplasm] + Manganese [cytosol] => H+ [cytosol] + Manganese [periplasm]. Manganese (Mn+2) transport out via proton antiport (periplasm), encoded by fieF [ECW_m4266] or zitB [ECW_m0807]. MetaNetX MNXR101669.
- Manganese [periplasm] => Manganese [cytosol]. Manganese transport in via permease (no H+), encoded by zupT [ECW_m3305]. Rhea 28702, 28699; MetaNetX MNXR101670.
- ATP [cytosol] + H2O [cytosol] + Nickel [cytosol] => ADP [cytosol] + H+ [cytosol] + Nickel [periplasm] + Phosphate [cytosol]. Nickle (Ni+2) ABC transporter (periplasm) (EC 3.6.3.24), encoded by zntA [ECW_m3730]. Rhea 15560, 15559; MetaNetX MNXR101955.
- Nickel [periplasm] => Nickel [cytosol]. Nickel (+2) transport in via permease (no H+), encoded by corA [ECW_m4117]. Rhea 29833, 29831; MetaNetX MNXR101958.
- H+ [periplasm] + Nickel [cytosol] => H+ [cytosol] + Nickel [periplasm]. Nickle (Ni+2) transport out via proton antiport (periplasm), encoded by fieF [ECW_m4266] or zitB [ECW_m0807]. MetaNetX MNXR101956.
- ATP [cytosol] + H2O [cytosol] + Nickel [periplasm] => ADP [cytosol] + H+ [cytosol] + Nickel [cytosol] + Phosphate [cytosol]. Nickel transport via ABC system (uptake, periplasm) (EC 3.6.3.24), encoded by (nikA [ECW_m3738] and nikB [ECW_m3739] and nikC [ECW_m3740] and nikD [ECW_m3741] and nikE [ECW_m3742]) or mgtA [ECW_m4604]. Rhea 15557, 15558; MetaNetX MNXR101959.
- H+ [periplasm] + Nitrite [periplasm] <=> H+ [cytosol] + Nitrite [cytosol]. Nitrite transport in via proton symport, reversible (periplasm), encoded by nirC [ECW_m3623] or narK [ECW_m1316]. MetaNetX MNXR101984.
- Nitrite [cytosol] + Nitrate [periplasm] => Nitrite [periplasm] + Nitrate [cytosol]. Nitrate transport in via nitrite antiport (periplasm), encoded by narK [ECW_m1316]. Rhea 28746, 28743; MetaNetX MNXR101995.
- ATP [cytosol] + H2O [cytosol] + Zinc [cytosol] => ADP [cytosol] + H+ [cytosol] + Phosphate [cytosol] + Zinc [periplasm]. Zinc (Zn+2) ABC transporter, efflux (periplasm) (EC 3.6.3.5), encoded by zntA [ECW_m3730]. Rhea 20622, 20624; MetaNetX MNXR105277.
- Zinc [periplasm] => Zinc [cytosol]. Zinc transport in via permease (no H+), encoded by zupT [ECW_m3305]. Rhea 29353, 29351; MetaNetX MNXR105280.
- H+ [periplasm] + Zinc [cytosol] => H+ [cytosol] + Zinc [periplasm]. Zinc (Zn+2) transport out via proton antiport (periplasm), encoded by fieF [ECW_m4266] or zitB [ECW_m0807]. Rhea 28842, 28840; MetaNetX MNXR105278.
- ATP [cytosol] + H2O [cytosol] + Zinc [periplasm] => ADP [cytosol] + H+ [cytosol] + Phosphate [cytosol] + Zinc [cytosol]. Zinc (Zn+2) transport via ABC system (periplasm) (EC 3.6.3.5), encoded by znuA [ECW_m2032] and znuB [ECW_m2034] and znuC [ECW_m2033]. Rhea 29796, 29798; MetaNetX MNXR105281.

Subsystem: Inorganic Ion Transport and Metabolism